# MFS transporter, MCT family, probable transporter
KEGG ortholog K28814
Symbol: MCH1
